A drug

Properties:
Formula: C7H3IN2O3
Exact mass: 289.9188
Mol weight: 290.01

Efficacy:
Anthelmintic

This drug is Nitroxinil (INN).
KEGG drug D08278
Also called: Nitroxynil; Deldrax (TN); Trodax [veterynary] (TN)

Cross-references:
CAS: 1689-89-0
PubChem: 96024965
LigandBox: D08278
